L-isoleucine biosynthesis in Desulfatibacillum aliphaticivorans

Class: Amino-acid biosynthesis

Sub-pathway: L-isoleucine from 2-oxobutanoate
Step 3 of 4: Dihydroxy-acid dehydratase, gene ilvD (Dalk_0559), UniProt B8FHH7, EC 4.2.1.9
  (2R)-2,3-dihydroxy-3-methylbutanoate => 3-methyl-2-oxobutanoate + H2O [RHEA:24809]
  (2R,3R)-2,3-dihydroxy-3-methylpentanoate => (S)-3-methyl-2-oxopentanoate + H2O [RHEA:27694]
  Cofactors: [2Fe-2S] cluster, Mg(2+)
  Function: Functions in the biosynthesis of branched-chain amino acids. Catalyzes the dehydration of (2R,3R)-2,3-dihydroxy-3-methylpentanoate (2,3-dihydroxy-3-methylvalerate) into 2-oxo-3-methylpentanoate (2-oxo-3-methylvalerate) and of (2R)-2,3-dihydroxy-3-methylbutanoate (2,3-dihydroxyisovalerate) into 2-oxo-3-methylbutanoate (2-oxoisovalerate), the penultimate precursor to L-isoleucine and L-valine, respectively.
  Evidence for the pathway: by sequence model
